2-methyl-2H-pyrazole-3-carboxylic acid (2-methyl-4-o-tolylazophenyl)amide
Danio rerio, Comparative Toxicogenomics Database, MeSH C511621

Interactions in context:
- [2-methyl-2H-pyrazole-3-carboxylic acid (2-methyl-4-o-tolylazophenyl)amide inhibits the reaction [Ethanol co-treated with Benzo(a)pyrene]] which results in increased expression of ABCG2A mRNA (PMID 35412187)
- 2-methyl-2H-pyrazole-3-carboxylic acid (2-methyl-4-o-tolylazophenyl)amide binds to and results in decreased activity of AHR protein (PMID 23377616)
- 2-methyl-2H-pyrazole-3-carboxylic acid (2-methyl-4-o-tolylazophenyl)amide inhibits the reaction [Benzo(a)pyrene results in increased activity of AHR protein] (PMID 34597721)
- 2-methyl-2H-pyrazole-3-carboxylic acid (2-methyl-4-o-tolylazophenyl)amide inhibits the reaction [mepanipyrim results in decreased expression of ATP2A2A mRNA] (PMID 36375947)
- 2-methyl-2H-pyrazole-3-carboxylic acid (2-methyl-4-o-tolylazophenyl)amide inhibits the reaction [mepanipyrim results in decreased expression of ATP2A2B mRNA] (PMID 36375947)
- 2-methyl-2H-pyrazole-3-carboxylic acid (2-methyl-4-o-tolylazophenyl)amide inhibits the reaction [Benzo(a)pyrene results in decreased expression of AXIN2 mRNA] (PMID 34597721)
- 2-methyl-2H-pyrazole-3-carboxylic acid (2-methyl-4-o-tolylazophenyl)amide inhibits the reaction [Particulate Matter analog results in decreased expression of AXIN2 mRNA] (PMID 27216425)
- 2-methyl-2H-pyrazole-3-carboxylic acid (2-methyl-4-o-tolylazophenyl)amide inhibits the reaction [Benzo(a)pyrene results in increased expression of BAXA mRNA] (PMID 34597721)
- 2-methyl-2H-pyrazole-3-carboxylic acid (2-methyl-4-o-tolylazophenyl)amide inhibits the reaction [mepanipyrim results in increased expression of CACNA1C mRNA] (PMID 36375947)
- 2-methyl-2H-pyrazole-3-carboxylic acid (2-methyl-4-o-tolylazophenyl)amide inhibits the reaction [Benzo(a)pyrene results in increased cleavage of CASP3 protein] (PMID 34597721)
- [2-methyl-2H-pyrazole-3-carboxylic acid (2-methyl-4-o-tolylazophenyl)amide inhibits the reaction [Ethanol co-treated with Benzo(a)pyrene]] which results in increased expression of CASP3A mRNA (PMID 35412187)
- 2-methyl-2H-pyrazole-3-carboxylic acid (2-methyl-4-o-tolylazophenyl)amide inhibits the reaction [Benzo(a)pyrene results in increased cleavage of CASP9 protein] (PMID 34597721)
- 2-methyl-2H-pyrazole-3-carboxylic acid (2-methyl-4-o-tolylazophenyl)amide inhibits the reaction [mepanipyrim results in increased expression of COX4I1 mRNA] (PMID 36375947)
- 2-methyl-2H-pyrazole-3-carboxylic acid (2-methyl-4-o-tolylazophenyl)amide inhibits the reaction [mepanipyrim results in increased expression of COX6B2 mRNA] (PMID 36375947)
- 2-methyl-2H-pyrazole-3-carboxylic acid (2-methyl-4-o-tolylazophenyl)amide inhibits the reaction [mepanipyrim results in increased expression of COX7A2A mRNA] (PMID 36375947)
- 2-methyl-2H-pyrazole-3-carboxylic acid (2-methyl-4-o-tolylazophenyl)amide inhibits the reaction [mepanipyrim results in increased expression of COX7B mRNA] (PMID 36375947)
- 2-methyl-2H-pyrazole-3-carboxylic acid (2-methyl-4-o-tolylazophenyl)amide inhibits the reaction [mepanipyrim results in increased expression of COX7C mRNA] (PMID 36375947)
- 2-methyl-2H-pyrazole-3-carboxylic acid (2-methyl-4-o-tolylazophenyl)amide inhibits the reaction [Particulate Matter analog results in decreased expression of CTNNB1 protein] (PMID 27216425)
- [2-methyl-2H-pyrazole-3-carboxylic acid (2-methyl-4-o-tolylazophenyl)amide inhibits the reaction [Ethanol co-treated with Benzo(a)pyrene]] which results in increased expression of CYP1A mRNA (PMID 35412187)
- 2-methyl-2H-pyrazole-3-carboxylic acid (2-methyl-4-o-tolylazophenyl)amide inhibits the reaction [Flame Retardants results in increased expression of CYP1A mRNA] (PMID 23377616)
- 2-methyl-2H-pyrazole-3-carboxylic acid (2-methyl-4-o-tolylazophenyl)amide inhibits the reaction [Tetrachlorodibenzodioxin results in increased expression of CYP1A mRNA] (PMID 23377616)
- 2-methyl-2H-pyrazole-3-carboxylic acid (2-methyl-4-o-tolylazophenyl)amide inhibits the reaction [Benzo(a)pyrene results in increased expression of CYP1A1 mRNA] (PMID 34597721)
- 2-methyl-2H-pyrazole-3-carboxylic acid (2-methyl-4-o-tolylazophenyl)amide inhibits the reaction [Particulate Matter analog results in increased activity of CYP1A1 protein] (PMID 27216425)
- 2-methyl-2H-pyrazole-3-carboxylic acid (2-methyl-4-o-tolylazophenyl)amide inhibits the reaction [Particulate Matter analog results in increased expression of CYP1A1 mRNA] (PMID 27216425)
- [Particulate Matter analog co-treated with 2-methyl-2H-pyrazole-3-carboxylic acid (2-methyl-4-o-tolylazophenyl)amide] results in increased expression of CYP1A1 mRNA (PMID 27216425)
- 2-methyl-2H-pyrazole-3-carboxylic acid (2-methyl-4-o-tolylazophenyl)amide inhibits the reaction [Benzo(a)pyrene results in increased expression of CYP1B1 mRNA] (PMID 34597721)
- 2-methyl-2H-pyrazole-3-carboxylic acid (2-methyl-4-o-tolylazophenyl)amide inhibits the reaction [N-(1,3-dimethylbutyl)-N'-phenyl-p-phenylenediamine quinone results in increased expression of CYP1B1 mRNA] (PMID 38311157)
- 2-methyl-2H-pyrazole-3-carboxylic acid (2-methyl-4-o-tolylazophenyl)amide inhibits the reaction [N-(1,3-dimethylbutyl)-N'-phenyl-p-phenylenediamine quinone results in increased expression of FAS mRNA] (PMID 38311157)
- [2-methyl-2H-pyrazole-3-carboxylic acid (2-methyl-4-o-tolylazophenyl)amide inhibits the reaction [Ethanol co-treated with Benzo(a)pyrene]] which results in increased expression of FECH mRNA (PMID 35412187)
- [2-methyl-2H-pyrazole-3-carboxylic acid (2-methyl-4-o-tolylazophenyl)amide inhibits the reaction [Ethanol co-treated with Benzo(a)pyrene]] which results in increased expression of IL6 mRNA (PMID 35412187)
- 2-methyl-2H-pyrazole-3-carboxylic acid (2-methyl-4-o-tolylazophenyl)amide inhibits the reaction [mepanipyrim results in increased expression of MYH7 mRNA] (PMID 36375947)
- 2-methyl-2H-pyrazole-3-carboxylic acid (2-methyl-4-o-tolylazophenyl)amide inhibits the reaction [mepanipyrim results in decreased expression of MYH7L mRNA] (PMID 36375947)
- 2-methyl-2H-pyrazole-3-carboxylic acid (2-methyl-4-o-tolylazophenyl)amide inhibits the reaction [mepanipyrim results in decreased expression of MYL7 mRNA] (PMID 36375947)
- [2-methyl-2H-pyrazole-3-carboxylic acid (2-methyl-4-o-tolylazophenyl)amide inhibits the reaction [Ethanol co-treated with Benzo(a)pyrene]] which results in increased expression of NFE2L2 mRNA (PMID 35412187)
- 2-methyl-2H-pyrazole-3-carboxylic acid (2-methyl-4-o-tolylazophenyl)amide inhibits the reaction [N-(1,3-dimethylbutyl)-N'-phenyl-p-phenylenediamine quinone results in increased expression of NFE2L2A mRNA] (PMID 38311157)
- 2-methyl-2H-pyrazole-3-carboxylic acid (2-methyl-4-o-tolylazophenyl)amide inhibits the reaction [Particulate Matter analog results in decreased expression of NKX2.5 mRNA] (PMID 27216425)
- [2-methyl-2H-pyrazole-3-carboxylic acid (2-methyl-4-o-tolylazophenyl)amide inhibits the reaction [Ethanol co-treated with Benzo(a)pyrene]] which results in increased expression of NQO1 mRNA (PMID 35412187)
- 2-methyl-2H-pyrazole-3-carboxylic acid (2-methyl-4-o-tolylazophenyl)amide inhibits the reaction [Particulate Matter analog results in decreased expression of RSPO2 mRNA] (PMID 27216425)
- 2-methyl-2H-pyrazole-3-carboxylic acid (2-methyl-4-o-tolylazophenyl)amide inhibits the reaction [mepanipyrim results in increased expression of RYR2A mRNA] (PMID 36375947)
- 2-methyl-2H-pyrazole-3-carboxylic acid (2-methyl-4-o-tolylazophenyl)amide inhibits the reaction [mepanipyrim results in increased expression of RYR2B mRNA] (PMID 36375947)
- [2-methyl-2H-pyrazole-3-carboxylic acid (2-methyl-4-o-tolylazophenyl)amide inhibits the reaction [Ethanol co-treated with Benzo(a)pyrene]] which results in increased expression of SLC25A28 mRNA (PMID 35412187)
- [2-methyl-2H-pyrazole-3-carboxylic acid (2-methyl-4-o-tolylazophenyl)amide inhibits the reaction [Ethanol co-treated with Benzo(a)pyrene]] which results in increased expression of SLC40A1 mRNA (PMID 35412187)
- 2-methyl-2H-pyrazole-3-carboxylic acid (2-methyl-4-o-tolylazophenyl)amide inhibits the reaction [mepanipyrim results in decreased expression of SLC8A1B mRNA] (PMID 36375947)
- 2-methyl-2H-pyrazole-3-carboxylic acid (2-methyl-4-o-tolylazophenyl)amide inhibits the reaction [Benzo(a)pyrene results in increased expression of SOD1 mRNA] (PMID 34597721)
- 2-methyl-2H-pyrazole-3-carboxylic acid (2-methyl-4-o-tolylazophenyl)amide inhibits the reaction [N-(1,3-dimethylbutyl)-N'-phenyl-p-phenylenediamine quinone results in increased expression of SOD1 mRNA] (PMID 38311157)
- 2-methyl-2H-pyrazole-3-carboxylic acid (2-methyl-4-o-tolylazophenyl)amide inhibits the reaction [Benzo(a)pyrene results in increased expression of SOD2 mRNA] (PMID 34597721)
- 2-methyl-2H-pyrazole-3-carboxylic acid (2-methyl-4-o-tolylazophenyl)amide inhibits the reaction [N-(1,3-dimethylbutyl)-N'-phenyl-p-phenylenediamine quinone results in increased expression of SOD2 mRNA] (PMID 38311157)
- 2-methyl-2H-pyrazole-3-carboxylic acid (2-methyl-4-o-tolylazophenyl)amide inhibits the reaction [Benzo(a)pyrene results in decreased expression of SOX9B mRNA] (PMID 34597721)
- 2-methyl-2H-pyrazole-3-carboxylic acid (2-methyl-4-o-tolylazophenyl)amide inhibits the reaction [Particulate Matter analog results in decreased expression of SOX9B mRNA] (PMID 27216425)
- [2-methyl-2H-pyrazole-3-carboxylic acid (2-methyl-4-o-tolylazophenyl)amide inhibits the reaction [Ethanol co-treated with Benzo(a)pyrene]] which results in decreased expression of TFA mRNA (PMID 35412187)
- 2-methyl-2H-pyrazole-3-carboxylic acid (2-methyl-4-o-tolylazophenyl)amide inhibits the reaction [Benzo(a)pyrene results in increased expression of TP53 mRNA] (PMID 34597721)
- 2-methyl-2H-pyrazole-3-carboxylic acid (2-methyl-4-o-tolylazophenyl)amide inhibits the reaction [mepanipyrim results in decreased expression of TPM1 mRNA] (PMID 36375947)
- 2-methyl-2H-pyrazole-3-carboxylic acid (2-methyl-4-o-tolylazophenyl)amide inhibits the reaction [mepanipyrim results in decreased expression of UQCRC1 mRNA] (PMID 36375947)

Effects on cell and tissue processes:
- 2-methyl-2H-pyrazole-3-carboxylic acid (2-methyl-4-o-tolylazophenyl)amide inhibits the reaction [Benzo(a)pyrene results in increased apoptotic process], in Embryo, Nonmammalian, Heart (PMID 34597721)
- 2-methyl-2H-pyrazole-3-carboxylic acid (2-methyl-4-o-tolylazophenyl)amide inhibits the reaction [mepanipyrim affects cardiac muscle cell development], in Embryo, Nonmammalian, Myocytes, Cardiac (PMID 36375947)
- 2-methyl-2H-pyrazole-3-carboxylic acid (2-methyl-4-o-tolylazophenyl)amide inhibits the reaction [[N-(1,3-dimethylbutyl)-N'-phenyl-p-phenylenediamine quinone results in increased cellular response to oxidative stress] which results in increased abundance of 8-Hydroxy-2'-Deoxyguanosine], in Embryo, Nonmammalian, Heart (PMID 38311157)
- 2-methyl-2H-pyrazole-3-carboxylic acid (2-methyl-4-o-tolylazophenyl)amide inhibits the reaction [1,2,5,6-dibenzanthracene results in decreased embryo development], in Embryo, Nonmammalian (PMID 36585251)
- 2-methyl-2H-pyrazole-3-carboxylic acid (2-methyl-4-o-tolylazophenyl)amide inhibits the reaction [[Benzo(a)pyrene affects embryo development] which affects heart development], in Heart (PMID 34597721)
- 2-methyl-2H-pyrazole-3-carboxylic acid (2-methyl-4-o-tolylazophenyl)amide inhibits the reaction [Benzo(a)pyrene results in decreased embryo development], in Embryo, Nonmammalian (PMID 36585251)
- 2-methyl-2H-pyrazole-3-carboxylic acid (2-methyl-4-o-tolylazophenyl)amide inhibits the reaction [mepanipyrim results in decreased hatching], in Embryo, Nonmammalian (PMID 36375947)
- 2-methyl-2H-pyrazole-3-carboxylic acid (2-methyl-4-o-tolylazophenyl)amide inhibits the reaction [N-(1,3-dimethylbutyl)-N'-phenyl-p-phenylenediamine quinone results in decreased heart contraction], in Embryo, Nonmammalian, Heart (PMID 38311157)
- 2-methyl-2H-pyrazole-3-carboxylic acid (2-methyl-4-o-tolylazophenyl)amide inhibits the reaction [Benzo(a)pyrene affects heart development], in Heart (PMID 34597721)
- 2-methyl-2H-pyrazole-3-carboxylic acid (2-methyl-4-o-tolylazophenyl)amide inhibits the reaction [Flame Retardants results in increased negative regulation of heart looping], in Embryo, Nonmammalian, Heart (PMID 23377616)
- 2-methyl-2H-pyrazole-3-carboxylic acid (2-methyl-4-o-tolylazophenyl)amide inhibits the reaction [Tetrachlorodibenzodioxin results in increased negative regulation of heart looping], in Embryo, Nonmammalian, Heart (PMID 23377616)
- 2-methyl-2H-pyrazole-3-carboxylic acid (2-methyl-4-o-tolylazophenyl)amide inhibits the reaction [N-(1,3-dimethylbutyl)-N'-phenyl-p-phenylenediamine quinone results in increased positive regulation of apoptotic process], in Embryo, Nonmammalian, Heart (PMID 38311157)
- 2-methyl-2H-pyrazole-3-carboxylic acid (2-methyl-4-o-tolylazophenyl)amide inhibits the reaction [N-(1,3-dimethylbutyl)-N'-phenyl-p-phenylenediamine quinone results in increased positive regulation of extrinsic apoptotic signaling pathway], in Embryo, Nonmammalian, Heart (PMID 38311157)
- 2-methyl-2H-pyrazole-3-carboxylic acid (2-methyl-4-o-tolylazophenyl)amide inhibits the reaction [[N-(1,3-dimethylbutyl)-N'-phenyl-p-phenylenediamine quinone results in increased positive regulation of reactive oxygen species biosynthetic process] which results in increased abundance of Reactive Oxygen Species], in Embryo, Nonmammalian, Heart (PMID 38311157)
- 2-methyl-2H-pyrazole-3-carboxylic acid (2-methyl-4-o-tolylazophenyl)amide inhibits the reaction [[Benzo(a)pyrene affects reactive oxygen species metabolic process] which results in increased abundance of Reactive Oxygen Species], in Embryo, Nonmammalian, Heart (PMID 34597721)
- 2-methyl-2H-pyrazole-3-carboxylic acid (2-methyl-4-o-tolylazophenyl)amide inhibits the reaction [[Benzo(a)pyrene affects reactive oxygen species metabolic process] which results in increased abundance of Reactive Oxygen Species], in Embryo, Nonmammalian, Heart, Mitochondria (PMID 34597721)
- 2-methyl-2H-pyrazole-3-carboxylic acid (2-methyl-4-o-tolylazophenyl)amide inhibits the reaction [mepanipyrim affects regulation of heart rate], in Embryo, Nonmammalian (PMID 36375947)
- 2-methyl-2H-pyrazole-3-carboxylic acid (2-methyl-4-o-tolylazophenyl)amide inhibits the reaction [Tetrachlorodibenzodioxin affects regulation of heart rate], in Embryo, Nonmammalian, Heart (PMID 23377616)
- 2-methyl-2H-pyrazole-3-carboxylic acid (2-methyl-4-o-tolylazophenyl)amide inhibits the reaction [Benzo(a)pyrene affects regulation of mitochondrial membrane potential], in Embryo, Nonmammalian, Heart, Mitochondria (PMID 34597721)
